Reaction: 5a,11a-dehydrooxytetracycline = 5a,11a-dehydrotetracycline
Not balanced or not checked.
Compounds:
- 5a,11a-dehydrooxytetracycline (MNXM10345; chebi:133012), C22H22N2O9, charge 0, SMILES C[NH+](C)[C@@H]1C([O-])=C(C(N)=O)C(=O)[C@@]2(O)C(=O)C3=C([C@H](O)[C@@H]12)[C@](C)(O)C1=CC=CC(O)=C1C3=O
- 5a,11a-dehydrotetracycline (MNXM2907; chebi:57522), C22H22N2O8, charge 0, SMILES C[NH+](C)[C@@H]1C([O-])=C(C(N)=O)C(=O)[C@@]2(O)C(=O)C3=C(C[C@@H]12)[C@](C)(O)C1=C(C3=O)C(O)=CC=C1

The same reaction in each source database:
- ModelSEED: 12-Dehydrotetracycline = 5a,11a-Dehydrooxytetracycline

Names: R09198

Source identifiers: ModelSEED rxn16060
MetaNetX MNXR173669
